MNXR121024: reaction in the MetaNetX namespace

Reaction: NADH + 2-glutathionyl-2-methylbut-3-enal + H(+) = 2-glutathionyl-2-methylbut-3-en-1-ol + NAD(+)
Mass and charge balanced.
Compounds:
- NADH (MNXM10; chebi:57945), C21H27N7O14P2, charge -2, SMILES NC(=O)C1=CN([C@@H]2O[C@H](COP(=O)([O-])OP(=O)([O-])OC[C@H]3O[C@@H](N4C=NC5=C4N=CN=C5N)[C@H](O)[C@@H]3O)[C@@H](O)[C@H]2O)C=CC1
- 2-glutathionyl-2-methylbut-3-enal (MNXM162518; chebi:131798), C15H22N3O7S, charge -1, SMILES C=CC(C)(C=O)SC[C@H](NC(=O)CC[C@H]([NH3+])C(=O)[O-])C(=O)NCC(=O)[O-]
- H(+) (MNXM1; mnx:PROTON), H, charge 1, SMILES [H+]
- 2-glutathionyl-2-methylbut-3-en-1-ol (MNXM162357; chebi:131718), C15H24N3O7S, charge -1, SMILES C=CC(C)(CO)SC[C@H](NC(=O)CC[C@H]([NH3+])C(=O)[O-])C(=O)NCC(=O)[O-]
- NAD(+) (MNXM8; chebi:57540), C21H26N7O14P2, charge -1, SMILES NC(=O)C1=CC=C[N+]([C@@H]2O[C@H](COP(=O)([O-])OP(=O)([O-])OC[C@H]3O[C@@H](N4C=NC5=C4N=CN=C5N)[C@H](O)[C@@H]3O)[C@@H](O)[C@H]2O)=C1

The same reaction in each source database:
- MetaCyc RXN-17593: 2-(glutathion-S-yl)-2-methylbut-3-en-1-ol + NAD+ => 2-(glutathion-S-yl)-2-methylbut-3-enal + NADH + H+
- Rhea 49604: 2-glutathionyl-2-methylbut-3-en-1-ol + NAD(+) = 2-glutathionyl-2-methylbut-3-enal + NADH + H(+)
- ModelSEED rxn47653: NAD + 2-(glutathion-S-yl)-2-methylbut-3-en-1-ol = NADH + H+ + 2-(glutathion-S-yl)-2-methylbut-3-enal
